C20 prostanoid biosynthesis

Organisms with evidence: Homo sapiens
Source: MetaCyc
The source copy stores no step order; order and directions below are inferred from shared metabolites.

Reaction steps:
1. arachidonate + 2 oxygen + a reduced unknown electron carrier => prostaglandin-H2 + H2O + an oxidized unknown electron carrier (EC 1.14.99.1; PROSTAGLANDIN-ENDOPEROXIDE-SYNTHASE-RXN)
   enzyme: prostaglandin G/H synthase [Homo sapiens], encoded by PTGS1 (P23219); located in membrane
   enzyme: prostaglandin G/H synthase [Homo sapiens], encoded by PTGS2 (P35354); located in membrane, cytoplasm
2. prostaglandin-H2 => prostaglandin E2 (EC 5.3.99.3; PROSTAGLANDIN-E-SYNTHASE-RXN)
   enzyme: prostaglandin E synthase [Homo sapiens], encoded by PTGES (O14684); located in membrane
   enzyme: prostaglandin E synthase [Homo sapiens], encoded by PTGES2 (Q9H7Z7), PTGES3 (Q15185)
3. prostaglandin E2 => prostaglandin A2 + H2O (RXN-22183)
   no enzyme is linked to this step in the database
4. prostaglandin A2 => prostaglandin C2 (RXN-22182; spontaneous)
5. prostaglandin C2 => prostaglandin B2 (EC 5.3.3.-; RXN-22184)
   no enzyme is linked to this step in the database
6. prostaglandin E2 + NAD+ => 15-dehydro-prostaglandin E2 + NADH + H+ (EC 1.1.1.141; 1.1.1.141-RXN)
   enzyme: prostaglandin E2 dehydrogenase [NAD+], gene not recorded
   follows step 2
7. 15-dehydro-prostaglandin E2 + NAD(P)H + H+ => (5Z)-(15S)-11-α-hydroxy-9,15-dioxoprostanoate + NAD(P)+ (EC 1.3.1.48; 15-OXOPROSTAGLANDIN-13-REDUCTASE-RXN)
   enzyme: Prostaglandin reductase 2, gene not recorded
8. prostaglandin-H2 => prostaglandin D2 (EC 5.3.99.2; PROSTAGLANDIN-D-SYNTHASE-RXN)
   enzyme: prostaglandin-H2 D-isomerase [Homo sapiens], encoded by PTGDS (P41222); located in membrane
   enzyme: prostaglandin D synthase [Homo sapiens], encoded by HPGDS (O60760); located in cytoplasm
   follows step 1
9. prostaglandin D2 + NADPH + H+ => prostaglandin F2α + NADP+ (EC 1.1.1.188; 1.1.1.188-RXN)
   enzyme: Aldo-keto reductase family 1 member C3 [Homo sapiens], encoded by AKR1C3 (P42330)
10. NADPH + prostaglandin E2 + H+ => prostaglandin F2α + NADP+ (EC 1.1.1.189; PROSTAGLANDIN-E2-9-REDUCTASE-RXN)
   no enzyme is linked to this step in the database
   follows step 2
11. prostaglandin-H2 + a reduced thioredoxin => prostaglandin F2α + an oxidized thioredoxin (EC 1.11.1.20; RXN-12122)
   no enzyme is linked to this step in the database
   follows step 1
12. prostaglandin F2α + NAD+ => 15-dehydro-prostaglandin F2alpha + NADH + H+ (EC 1.1.1.141; RXN-21138)
   enzyme: prostaglandin F2a 15-dehydrogenase, gene not recorded
   follows step 9, 10
13. prostaglandin A2 + NAD+ => 15-dehydro-prostaglandin A2 + NADH + H+ (EC 1.1.1.141; RXN-22265)
   enzyme: prostaglandin A2 15-dehydrogenase, gene not recorded
   follows step 3
14. prostaglandin-H2 => prostaglandin I2 (EC 5.3.99.4; PROSTAGLANDIN-I-SYNTHASE-RXN)
   enzyme: prostacyclin synthase [Homo sapiens], encoded by PTGIS (Q16647); located in membrane, endoplasmic reticulum
   follows step 1
15. NADP+ + prostaglandin I2 <=> H+ + NADPH + 15-dehydro-prostaglandin I2 (EC 1.1.1.231; 1.1.1.231-RXN)
   no enzyme is linked to this step in the database
16. prostaglandin D2 + NADP+ <=> (5Z,13E)-9-α-hydroxy-11,15-dioxoprosta-5,13-dienoate + NADPH + H+ (EC 1.1.1.196; 1.1.1.196-RXN)
   no enzyme is linked to this step in the database
   follows step 8
17. prostaglandin-H2 => thromboxane A2 (EC 5.3.99.5; THROMBOXANE-A-SYNTHASE-RXN)
   enzyme: thromboxane-A synthase [Homo sapiens], encoded by TBXAS1 (P24557); located in membrane
   follows step 1

Genes (10): PTGS1, PTGS2, PTGES, PTGES2, PTGES3, PTGDS, HPGDS, AKR1C3, PTGIS, TBXAS1

Identifier: PWY66-374
Pathway class: Hormone, Neurotransmitter, and Signaling Molecule Biosynthesis
Expected taxonomic range: Mammalia
